Organism: Homo sapiens
Type: enzyme
Location: Membrane; Single-pass type II membrane protein (Potential)
General function: Involved in negative regulation of cell proliferation
Domains: Latexin (PF06907)

Associated metabolites
all-trans-Retinoic acid

References
PMID 15489334, PMID 8601727

Protein: Retinoic acid receptor responder protein 1 (gene RARRES1, UniProt P49788, HMDBP01907, locus 3q25.32); also called RAR-responsive protein TIG1, Tazarotene-induced gene 1 protein